Possible Homo sapiens genes, matched automatically to the figure's text: DNASE2, TREX1, CGAS

Caption: cGAS-STING signaling pathway and senescence. In senescent cells, degraded LaminB1 leads to nuclear membrane damage and chromatin fragments leaking into cytoplasm, which induces the release of SASP by activation of cGAS-STING-IFN pathway. TREX1 and Dnase2 enzymes are down-regulated in senescent cells, contributing to the accumulation of nuclear DNA in cytosol.
Paper: Advances in cGAS-STING Signaling Pathway and Diseases. Yuting Yang, et al. Front Cell Dev Biol. 2022;10:800393. PMC8851069, F6
Pathway figure: Advances in cGAS-STING Signaling Pathway and Diseases
